Reaction class: C5x-C7a:N1y+*-*+O7a:C2y+O5x-C2y+O6a; N1y-N1x:C5x-*:C1x+C1y-C1x+C1y
KEGG reaction class RC02014 (atom-type changes at the reaction centre, the different atoms and the matched atoms)

[Substrate-product pairs]
* 3-alpha(S)-Strictosidine / Strictosamide
* Deacetylisoipecoside / Demethylisoalangiside
* Deacetylipecoside / Demethylalangiside

[Reactions]
* Deacetylipecoside <=> Demethylalangiside (R05887)
* Deacetylisoipecoside <=> Demethylisoalangiside (R05889)
* 3-alpha(S)-Strictosidine <=> Strictosamide (R08487)

[Pathways]
* Isoquinoline alkaloid biosynthesis (rn00950)
* Biosynthesis of various alkaloids (rn00996)
